(R)-5-phosphomevalonate hydro-lyase
KEGG reaction R12894

## Equation
(R)-5-Phosphomevalonate <=> trans-Anhydromevalonate 5-phosphate + H2O

## Compounds
H2O (C00001, H2O)
(R)-5-Phosphomevalonate (C01107, C6H13O7P)
trans-Anhydromevalonate 5-phosphate (C22453, C6H11O6P)

## Substrate-product pairs
(R)-5-Phosphomevalonate / trans-Anhydromevalonate 5-phosphate (RC03563)

## Pathways
Terpenoid backbone biosynthesis (map00900)
Metabolic pathways (map01100)
Biosynthesis of secondary metabolites (map01110)

## Modules
C5 isoprenoid biosynthesis, mevalonate pathway, archaea (M00849)

## Enzymes
phosphomevalonate dehydratase (EC 4.2.1.182)

## Orthologs
phosphomecalonate degydratase small subunit (acnX2, K09128)
phosphomecalonate degydratase large subunit (acnX1, K25517)

## Comment
mevalonate 5-phosphate dehydratase

## Cross-references
RHEA: 78978

## References
Hayakawa H et al. Modified mevalonate pathway of the archaeon Aeropyrum pernix proceeds via trans-anhydromevalonate 5-phosphate. Proc Natl Acad Sci U S A 115:10034-10039 (2018) PMID:30224495
